Caption: Proposed mechanism of interaction between BQ and Trx1 leading to ASK1/p38-MAPK signalling pathway activation. The red-cross indicates the inhibition effect, and the down arrow indicates the level decrease. Abbreviations: Trx, thioredoxin; TrxR, thioredoxin reductase, Grx, glutaredoxin; GSH, glutathione; GSSG, glutathione disulfide; GR, glutathione reductase; Ox, oxidized; Red, reduced; ASK1, apoptosis signal-regulating kinase 1. (For interpretation of the references to colour in this figure legend, the reader is referred to the Web version of this article.)
Paper: Modification of Cys residues in human thioredoxin-1 by p-benzoquinone causes inhibition of its catalytic activity and activation of the ASK1/p38-MAPK signalling pathway. Nan Shu, et al. Redox Biol. 2020 Jan;29:101400. PMC6926358, F12
Pathway figure: Interaction between BQ and Trx1 leading to ASK1/p38-MAPK signalling pathway activation
